RHEA:51352: N-(9Z-octadecenoyl)-L-serine + H2O = L-serine + (9Z)-octadecenoate

Left side:
- N-(9Z-octadecenoyl)-L-serine [N-oleoyl-L-serinate]: CHEBI:134031; formula C21H38NO4, charge -1; SMILES CCCCCCCC/C=C\CCCCCCCC(=O)N[C@@H](CO)C(=O)[O-]
- H2O [water]: CHEBI:15377; formula H2O, charge 0; SMILES O
Right side:
- L-serine [L-serine zwitterion]: CHEBI:33384; formula C3H7NO3, charge 0; SMILES [NH3+][C@@H](CO)C(=O)[O-]
- (9Z)-octadecenoate [oleate]: CHEBI:30823; formula C18H33O2, charge -1; SMILES CCCCCCCC/C=C\CCCCCCCC(=O)[O-]
Reaction SMILES (left to right): CCCCCCCC/C=C\CCCCCCCC(=O)N[C@@H](CO)C(=O)[O-].[H]O[H]>>[NH3+][C@@H](CO)C(=O)[O-].CCCCCCCC/C=C\CCCCCCCC(=O)[O-]
Status: approved, chemically balanced.
Gene Ontology function: GO:0004046 aminoacylase activity
Specific form of: an N-(fatty acyl)-L-serine + H2O = L-serine + a fatty acid (RHEA:64120)

Enzymes curated in Swiss-Prot (7 proteins, 6 organisms):
- Mus musculus (Mouse): Pm20d1, N-fatty-acyl-amino acid synthase/hydrolase PM20D1 (Q8C165; physiological direction left-to-right; experimental; PMID:27374330, PMID:32271712)
- Bos taurus (Bovine): PM20D1, N-fatty-acyl-amino acid synthase/hydrolase PM20D1 (Q2T9M7; physiological direction left-to-right; by similarity)
- Danio rerio (Zebrafish) (Brachydanio rerio): pm20d1.2, N-fatty-acyl-amino acid synthase/hydrolase PM20D1.2 (Q08BB2; physiological direction left-to-right; by similarity); pm20d1.1, N-fatty-acyl-amino acid synthase/hydrolase PM20D1.1 (Q32LT9; physiological direction left-to-right; by similarity)
- Gallus gallus (Chicken): PM20D1, N-fatty-acyl-amino acid synthase/hydrolase PM20D1 (Q5ZL18; physiological direction left-to-right; by similarity)
- Homo sapiens (Human): PM20D1, N-fatty-acyl-amino acid synthase/hydrolase PM20D1 (Q6GTS8; physiological direction left-to-right; by similarity)
- Xenopus tropicalis (Western clawed frog) (Silurana tropicalis): pm20d1, N-fatty-acyl-amino acid synthase/hydrolase PM20D1 (Q08BT9; physiological direction left-to-right; by similarity)

Literature: PMID:32271712, PMID:27374330
